# Cav3.3
Class: voltage-gated ion channel
Family: Voltage-gated calcium channels  (CaV)
Genes: human CACNA1I; mouse Cacna1i; rat Cacna1i

Ligands:
Approved drug: flunarizine (channel blocker, antagonist; pIC50 6.1; human; PMID 11784784)
Approved drug: mibefradil (channel blocker, antagonist, non-selective; pIC50 5.8; human; PMID 10991994)
Approved drug: pimozide (channel blocker, antagonist; pIC50 7.5; human; PMID 11784784)
3β-OH (channel blocker, antagonist; pIC50 5.7; rat; PMID 29576117)
ABT-639 (channel blocker, pore blocker; pIC50 5.0; human; PMID 24726441)
ACT-709478 (channel blocker, inhibition; pIC50 8.1; human; PMID 29116786)
ML218 (channel blocker, pore blocker; pIC50 6.5; human; PMID 22368764)
Ni2+ (channel blocker, antagonist, non-selective; pIC50 3.7-4.1; rat; PMID 10585925)
TTA-A2 (channel blocker, pore blocker; pIC50 7.5; human; voltage-dependent; PMID 23257507)
TTA-P2 (channel blocker, pore blocker; pIC50 7.0; rat; PMID 21821734)
anandamide (channel blocker, antagonist; pIC50 6.0; human; PMID 11742980)
suvecaltamide (channel blocker, inhibition; pIC50 8.8; human; PMID 27579577)
ulixacaltamide (channel blocker, pore blocker; pIC50 7.0; human; voltage-dependent; PMID 22344687)